# bta-miR-148a

Organism: Bos taurus
Source: miRTarBase
Content: experimentally tested microRNA to target interactions; genes are those of the organism named

Repressed targets with strong evidence (1):
- PDE4D (phosphodiesterase 4D): Luciferase reporter assay, qRT-PCR; PMID 33963462
